Organism: Escherichia coli K-12 MG1655
Source: RegulonDB 14.5
Location: 270278-272190, forward strand
Promoter sequences: the transcription start is the capital letter

Genes in order:
1. insN (b4587): CP4-6 prophage; IS911A regulator fragment
2. insI1 (b0256): IS30 transposase

Transcription units:
- insN, insI1, from promoter insN-1p (sigma38), start -52 from insN, sequence tttgctaagagcttcattcatgaatccttttcactagggatgaagtggtttactgaatttGgccacctgaacagaggtgat. Weak evidence.

Operon: insNI1
